PLOD1: pathway-derived functional interactions
Reactome functional interaction network. Organism: Homo sapiens.

PLOD1 acts on and is acted on by [catalysis, shared input] PLOD2, PLOD3.
PLOD1 is acted on by [expression control] SRF.